XCL2 (Homo sapiens): relations recorded in Comparative Toxicogenomics Database

XCL2 is affected by 17beta-estradiol [PMID 17404688]; 3-chlorophenol [PMID 18486366]; benzo[a]pyrene [PMID 27901495]; calcitriol [PMID 16002434]; cisplatin [PMID 21791302]; copper(II) sulfate [PMID 19549813]; decabromodiphenyl ether [PMID 24834073]; diuron [PMID 35967413]; panobinostat [PMID 21791302]; pentachlorophenol [PMID 18486366]; progesterone [PMID 17404688]; sodium arsenite [PMID 21281968]; valproic acid [PMID 29154799].